peptidoglycan recognition protein
KEGG ortholog K01446
Symbol: PGRP

[Reactions catalysed]
* N-Acetylmuramoyl-Ala + H2O <=> N-Acetylmuramate + L-Alanine (R04112)

[Pathways]
* Toll and Imd signaling pathway (map04624)

[Genes in model organisms]
* Homo sapiens (human): PGLYRP2, PGLYRP3, PGLYRP4, PGLYRP1
* Mus musculus (house mouse): Pglyrp1, Pglyrp3, Pglyrp4, Pglyrp2
* Drosophila melanogaster (fruit fly): PGRP-SA, PGRP-SC2, 2R:8709733..>8710320 PGRP-SC1a, PGRP-SC1b
* Rattus norvegicus (rat): 134485743, Pglyrp2, Pglyrp4, Pglyrp3, Pglyrp1
* Danio rerio (zebrafish): pglyrp5, pglyrp2, pglyrp6

[Cross-references]
* GO: 0042834

[References]
* Kang D et al. A peptidoglycan recognition protein in innate immunity conserved from insects to humans. Proc Natl Acad Sci U S A 95:10078-82 (1998) PMID:9707603
* Liu C et al. Peptidoglycan recognition proteins: a novel family of four human innate immunity pattern recognition molecules. J Biol Chem 276:34686-94 (2001) doi:10.1074/jbc.M105566200
* Dziarski R and Gupta D. The peptidoglycan recognition proteins (PGRPs). Genome Biol 7:232 (2006) doi:10.1186/gb-2006-7-8-232
